Multiple MDSC-mediated immunosuppressive mechanisms
Immunotherapy Targeting Myeloid-Derived Suppressor Cells (MDSCs) in Tumor Microenvironment. Xidan Gao, et al. Front Immunol. 2020;11:585214. PMC7889583, F1

Multiple MDSC-mediated immunosuppressive mechanisms. MDSCs suppressed T cell function through multiple mechanisms. Several factors were involved in triggering signaling pathway, such as STAT1, STAT3, STAT6 and MyD88, which led to high expression level of immunosuppressive factors, such as Arg-1, iNOS, ROS, NO, which suppress T cells response. C/EBPβ was one of the family of CCAAT/enhancer-binding proteins (C/EBPs) which belonged to transcription factors (TFs), which had three isoforms, LAP*, LAP and LIP. S100A8 and S100A9 along with gp91phox (also known as CYBB) were part of the NADPH oxidase (NOX) complex that was responsible for the increased production of reactive oxygen species (ROS) in MDSCs. ADAM17, disintegrin and metalloproteinase domain 17; JAK, Janus kinase; STAT, signal transducer and activator of transcription; PNT, peroxynitrate; COX2, cyclooxygenase-2; APC, antigen-presenting cell; MMP9, matrix metalloproteinase 9; MyD88, myeloid differential protein-88; G-CSF, granulocyte colony-stimulating factor; GM-CSF, granulocyte-macrophage colony stimulating; BCL-XL, B-cell lymphoma XL; GAL9, galectin 9; TIM3, T cell immunoglobulin and mucin domain-containing protein 3.

Automatic matches of the figure's words to Homo sapiens gene names (unchecked): IL16, MYD88, MYC, CCND1, CYBB, ARG1, LAP, MMP9, MT-CO2, ADAM17, APC, STAT3, STAT6, STAT1
Automatic matches of the figure's words to Mus musculus gene names (unchecked): Il16, Myd88, Myc, Ccnd1, Cybb, Mmp9, mt-Co2, Adam17, Apc, Stat3, Stat6, Stat1
